A KEGG module

Reaction steps:
(1) S,S-Dimethyl-beta-propiothetin => Dimethyl sulfide + Acrylic acid. S,S-Dimethyl-beta-propiothetin <=> Dimethyl sulfide + Acrylic acid (R02574, EC 4.4.1.3); catalysed by dimethylpropiothetin dethiomethylase (dddY, K28069).
(2) Acrylic acid => Propenoyl-CoA. Acrylic acid <=> Propenoyl-CoA (R13454); catalysed by CoA transferase (acuN, K28070).
(3) Propenoyl-CoA => 3-Hydroxypropanoate. Propenoyl-CoA <=> 3-Hydroxypropanoate (R13455); catalysed by CoA hydratase (acuK, K28071).
(4) 3-Hydroxypropanoate => 3-Oxopropanoate. 3-Hydroxypropanoate <=> 3-Oxopropanoate (R13457); catalysed by 3-hydroxypropionate dehydrogenase (dddA, K28060).
(5) 3-Oxopropanoate => Acetyl-CoA. 3-Oxopropanoate + CoA + NAD+ <=> Acetyl-CoA + CO2 + NADH + H+ (R00705, EC 1.2.1.18, 1.2.1.27); catalysed by malonate-semialdehyde dehydrogenase (acetylating) / methylmalonate-semialdehyde dehydrogenase (mmsA, iolA, K00140). Genes: human ALDH6A1; Arabidopsis ALDH6B2. Alternatively: 3-Oxopropanoate + CoA + NADP+ <=> Acetyl-CoA + CO2 + NADPH + H+ (R00706, EC 1.2.1.18); catalysed by malonate-semialdehyde dehydrogenase (acetylating) / methylmalonate-semialdehyde dehydrogenase (mmsA, iolA, K00140). Genes: human ALDH6A1; Arabidopsis ALDH6B2.

Required orthologs, block by block:
(1) dimethylpropiothetin dethiomethylase (dddY, K28069)
(2) CoA transferase (acuN, K28070)
(3) CoA hydratase (acuK, K28071)
(4) 3-hydroxypropionate dehydrogenase (dddA, K28060)
(5) malonate-semialdehyde dehydrogenase (acetylating) / methylmalonate-semialdehyde dehydrogenase (mmsA, iolA, K00140)

Logical definition:
K28069 K28070 K28071 K28060 K00140

This module is Dimethylsulfoniopropionate (DMSP) degradation, cleavage pathway, DMSP => acrylate => acetyl-CoA.
KEGG module M00992
Type: Pathway module

Pathways:
* Propanoate metabolism (map00640)
* Sulfur metabolism (map00920)
* Metabolic pathways (map01100)
* Microbial metabolism in diverse environments (map01120)
* Sulfur cycle (map01320)
